Organism: Arabidopsis thaliana
Assembly: Heterooctamer

Components:
LSM4 (Sm-like protein LSM4, UniProt F4K4E3), 1 copy
LSM6B (Sm-like protein LSM36B, UniProt O22823), 1 copy
PAT1 (Protein PAT1 homolog, UniProt Q0WPK4), 1 copy
LSM2 (Sm-like protein LSM2, UniProt Q1H595), 1 copy
LSM1B (Sm-like protein LSM1B, UniProt Q8LFL8), 1 copy
LSM5 (Sm-like protein LSM5, UniProt Q9FKB0), 1 copy
LSM3A (Sm-like protein LSM3A, UniProt Q9LMN4), 1 copy
LSM7 (Sm-like protein LSM7, UniProt Q9SI54), 1 copy

Evidence: biological system reconstruction evidence based on inference from background scientific knowledge used in manual assertion (ECO:0005547)
References: PMID 25603932, PMID 23221597, PMID 23620288

Complex: LSM1-7-PAT1 complex, variant LSM1B-LSM3A-LSM6B-PAT1
Complex Portal accession: CPX-1350

A cytoplasmic complex essential for P-body formation and deadenylation-dependent decapping of mRNA thereby regulating mRNA decay and subsequent degradation by the 5-to-3-prime pathway. Loss of LMS1 subunits leads to a range of severe developmental abnormalities.

Properties: Based on data from mammalian and yeast orthologues the LSM1-7 ring forms first and subsequently binds Pat1 and the relevant mRNA. Arabidopsis has 2 loci for LSM1, LSM3 & LSM6 each and 3 for PAT1 resulting in a large range of variants.

Gene Ontology: Lsm1-7-Pat1 complex (GO:1990726); mRNA binding (GO:0003729); deadenylation-dependent decapping of nuclear-transcribed mRNA (GO:0000290); P-body (GO:0000932)